SAP30L (SAP30-like)
Signalling relations curated in SPIKE. Organism: Homo sapiens.

Interacts with: UBE2O (Y2H) [PMID 19549727]